MNXR171174: reaction in the MetaNetX namespace

Reaction: rifampicin para-naphthoquinone carboxamide = rifampicin ortho-naphthoquinone carboxamide
Mass and charge balanced.
Compounds:
- rifampicin para-naphthoquinone carboxamide (MNXM1368522; chebi:142731), C43H56N4O13, charge -2, SMILES CO[C@@H](/C=C/O[C@@]1(C)OC2=C(C1=O)C1=C(C(=O)C([O-])=C(/C=N/N3CCN(C)CC3)C1=O)C([O-])=C2C)[C@@H](C)[C@@H](OC(C)=O)[C@H](C)[C@H](O)[C@H](C)[C@@H](O)[C@@H](C)/C=C/C=C(/C)C(N)=O
- rifampicin ortho-naphthoquinone carboxamide (MNXM746823; chebi:142730), C43H56N4O13, charge -2, SMILES CO[C@@H](/C=C/O[C@@]1(C)OC2=C(C1=O)C1=C(C(=O)C(=O)C(/C=N/N3CCN(C)CC3)=C1[O-])C([O-])=C2C)[C@@H](C)[C@@H](OC(C)=O)[C@H](C)[C@H](O)[C@H](C)[C@@H](O)[C@@H](C)/C=C/C=C(/C)C(N)=O

The same reaction in each source database:
- Rhea 58708: rifampicin ortho-naphthoquinone carboxamide = rifampicin para-naphthoquinone carboxamide
